MNXR131492: leucyl aminopeptidase

Reaction: glycine (MNXM29) + L-methionine (MNXM738804) = Methionyl-Glycine (MNXM727798) + H2O (WATER)
Mass and charge balanced.
Compounds:
- glycine (MNXM29; chebi:57305), C2H5NO2, charge 0, SMILES [NH3+]CC(=O)[O-]
- L-methionine (MNXM738804; chebi:57844), C5H11NO2S, charge 0, SMILES CSCC[C@H]([NH3+])C(=O)[O-]
- Methionyl-Glycine (MNXM727798; chebi:174028), C7H14N2O3S, charge 0, SMILES CSCCC(N)C(=O)NCC(=O)O
- H2O (WATER; mnx:WATER), H2O, charge 0, SMILES [H]O[H]
EC numbers: 3.4.11.1 (leucyl aminopeptidase)

The same reaction in each source database:
- SABIO-RK 12760: H2O + Met-Gly = Glycine + L-Methionine
